Double-strand break repair protein MRE11A (gene MRE11A, UniProt P49959, HMDBP08845, locus 11q21); also called MRE11 homolog 1, MRE11 homolog A, Meiotic recombination 11 homolog 1, Meiotic recombination 11 homolog A

Organism: Homo sapiens
EC: 3.1.-.-
Location: Nucleus
General function: Involved in exonuclease activity
Specific function: Component of the MRN complex, which plays a central role in double-strand break (DSB) repair, DNA recombination, maintenance of telomere integrity and meiosis. The complex possesses single-strand endonuclease activity and double-strand- specific 3'-5' exonuclease activity, which are provided by MRE11A. RAD50 may be required to bind DNA ends and hold them in close proximity. This could facilitate searches for short or long regions of sequence homology in the recombining DNA templates, and may also stimulate the activity of DNA ligases and/or restrict the nuclease activity of MRE11A to prevent nucleolytic degradation past a given point. The complex may also be required for DNA damage signaling via activation of the ATM kinase. In telomeres the MRN complex may modulate t-loop formation
Domains: Metallophos (PF00149), Mre11_DNA_bind (PF04152)

Associated metabolites:
Manganese

Gene Ontology:
Component: nucleus; intracellular membrane-bounded organelle; membrane-bounded organelle; organelle
Function: cation binding; nuclease activity; endonuclease activity; manganese ion binding; exonuclease activity; hydrolase activity; ion binding; metal ion binding; hydrolase activity, acting on ester bonds; binding; catalytic activity; transition metal ion binding
Process: metabolic process; dna repair; dna metabolic process; cellular macromolecule metabolic process; double-strand break repair; macromolecule metabolic process

References:
PMID 15489334, PMID 18669648, PMID 19690332, PMID 18691976, PMID 15302935, PMID 17081983, PMID 19413330, PMID 17525332, PMID 16959974, PMID 16083285, PMID 15456891, PMID 9651580, PMID 18469862, PMID 8530104, PMID 11371508, PMID 15723659, PMID 10612394, PMID 11196167, PMID 14684699